(3R,4S)-5-fluoro-5-deoxy-d-ribulose-1-phosphate (cpd23545) in ModelSEED biochemistry

formula C5H8FO7P, charge -2, mass 232.0; SMILES O=C(COP(=O)([O-])[O-])[C@H](O)[C@H](O)CF; InChIKey RGVDXIXIXWVTIL-NQXXGFSBSA-L

Synonyms: (3R,4S)-5-fluoro-5-deoxy-D-ribulose 1-phosphate; 5-fluoro-5-deoxy-D-ribulose 1-phosphate; 5-fluoro-5-deoxy-d-ribulose-1-phosphate

MetaCyc CPD-12707

Formed in:
- 5-fluoro-5-deoxy-D-ribose-1-phosphate <=> (3R,4S)-5-fluoro-5-deoxy-d-ribulose-1-phosphate (rxn22094, EC 5.3.1.-)
Consumed in:
- (3R,4S)-5-fluoro-5-deoxy-d-ribulose-1-phosphate <=> Glycerone-phosphate + Fluoroacetaldehyde (rxn22095)